Reaction: 2-Oxoglutarate + Arginine <-> L-Glutamate + 5-Guanidino-2-oxopentanoate (SABIO-RK)
MetaNetX Reaction: MNXR151324
MetaCyc Reaction: RXN-7564

Arabidopsis thaliana: Transaminases (aminotransferases) (EC 2.6.1), DAP (Q93ZN9). Source: Divergent roles in Arabidopsis thaliana development and defense of two homologous genes, aberrant growth and death2 and AGD2-LIKE DEFENSE RESPONSE PROTEIN1, encoding novel aminotransferases (PMID 14729919).
  - Arginine + 2-Oxoglutarate => 5-Guanidino-2-oxopentanoate + L-Glutamate; rate law Michaelis-Menten; recombinant; pH 8, 37 °C; kcat 0.69 s^-1, concentration(2-Oxoglutarate) 0.1 M, kcat/Km(Arginine) 4.5 M^-1 s^-1, Km(Arginine) 0.154 M
  - 2-Oxoglutarate + Arginine => 5-Guanidino-2-oxopentanoate + L-Glutamate
Arabidopsis thaliana: Transaminases (aminotransferases) (EC 2.6.1), ALD1 (Q9ZQI7). Source: Divergent roles in Arabidopsis thaliana development and defense of two homologous genes, aberrant growth and death2 and AGD2-LIKE DEFENSE RESPONSE PROTEIN1, encoding novel aminotransferases (PMID 14729919).
  - 2-Oxoglutarate + Arginine => L-Glutamate + 5-Guanidino-2-oxopentanoate; rate law Michaelis-Menten; recombinant; pH 8, 37 °C; kcat/Km(Arginine) 410 M^-1 s^-1, Km(Arginine) 0.0051 M, concentration(2-Oxoglutarate) 0.1 M, kcat 2.07 s^-1